# Anilide type local anesthetic
KEGG drug group DG03391

[Class]
- Unclassified

[Members]
- Bupivacaine
- D07552  Bupivacaine (USAN/INN)  <US>
- D01450  Bupivacaine hydrochloride (USP); Bupivacaine hydrochloride hydrate (JP19)  <JP/US>
- Lidocaine
- D00358  Lidocaine (JP19/USP/INN)  <JP/US>
- D02086  Lidocaine hydrochloride (JAN/USP)  <JP/US>
- D08127  Lidocaine hydrochloride monohydrate  <JP/US>
- Mepivacaine
- D08181  Mepivacaine (INN)
- D00738  Mepivacaine hydrochloride (JP19/USP)  <JP/US>
- Prilocaine
- D00553  Prilocaine (USP/INN); Propitocaine (JAN)
- D01243  Prilocaine hydrochloride (USP); Propitocaine hydrochloride (JAN)  <US>
- D07284  Butanilicaine (INN)
- Etidocaine
- D04095  Etidocaine (USAN/INN)
- D00737  Etidocaine hydrochloride
- Ropivacaine
- D08490  Ropivacaine (INN)
- D04048  Ropivacaine hydrochloride (USP); Ropivacaine hydrochloride hydrate (JAN)  <JP/US>
- Levobupivacaine
- D08116  Levobupivacaine (INN)
- D01287  Levobupivacaine hydrochloride (JAN/USAN)  <JP>
- Trimecaine
- D08640  Trimecaine (INN)
- D08641  Trimecaine hydrochloride
- D01878  Tolycaine hydrochloride (JAN)
- D03719  Dexivacaine (USAN/INN)
- D05665  Pyrrocaine (USAN/INN)
- D05743  Rodocaine (USAN)
